GlcNAc-GlcA-GlcNAc-GlcA-Gal-Gal-Xyl-Core (cpd37190) in ModelSEED biochemistry

formula C48H74N3O38R2, charge -1; SMILES *[NH2+][C@@H](CO[C@@H]1OC[C@@H](O[C@@H]2O[C@H](CO)[C@H](O)[C@H](O[C@@H]3O[C@H](CO)[C@H](O)[C@H](O[C@@H]4O[C@H](C(=O)[O-])[C@@H](O[C@H]5O[C@H](CO)[C@@H](O[C@H]6O[C@H](C(=O)[O-])[C@@H](O[C@H]7O[C@H](CO)[C@@H](O)[C@H](O)[C@H]7NC(C)=O)[C@H](O)[C@H]6O)[C@H](O)[C@H]5NC(C)=O)[C@H](O)[C@H]4O)[C@H]3O)[C@H]2O)[C@H](O)[C@H]1O)C(*)=O

Synonyms: a 3-O-[alpha-D-GlcNAc-(1->4)-beta-D-GlcA-(1->3)-alpha-D-GlcNAc-(1->4)-beta-D-GlcA-(1->3)-beta-D-Gal-(1->3)-beta-D-Gal-(1->4)-beta-D-Xyl]-L-seryl-[protein]; a 3-O-[alpha-D-GlcNAc-(1->4)-beta-D-GlcA-(1->3)-alpha-D-GlcNAc-(1->4)-beta-D-GlcA-(1->3)-beta-D-Gal-(1->3)-beta-D-Gal-(1->4)-beta-D-Xyl]-[core protein]; alpha-N-acetyl-D-glucosaminyl-(1->4)-beta-D-glucosyluronate-(1->3)-alpha-N-acetyl-D-glucosaminyl-(1->4)-beta-D-glucosyluronate-(1->3)-beta-D-galactosyl-(1->3)-beta-D-galactosyl-(1->4)-beta-D-xylosyl-[proteoglycan]; alpha-N-acetyl-D-glucosaminyl-(1->4)-beta-D-glucosyluronate-(1->3)-alpha-N-acetyl-D-glucosaminyl-(1->4)-beta-D-glucosyluronate-(1->3)-beta-D-galactosyl-(1->3)-beta-D-galactosyl-(1->4)-beta-D-xylosylproteoglycan; alpha-N-acetyl-D-glucosaminyl-(1->4)-beta-D-glucuronosyl-(1->3)-alpha-N-acetyl-D-glucosaminyl-(1->4)-beta-D-glucuronosyl-(1->3)-beta-D-galactosyl-(1->3)-beta-D-galactosyl-(1->4)-beta-D-xylosyl-[core protein]

MetaCyc GlcNAc-GlcA-GlcNAc-GlcA-Gal-Gal-Xyl-Core

Formed in:
- UDP-N-acetylglucosamine + GlcA-GlcNAc-GlcA-Gal-Gal-Xyl-Protein <=> UDP + H+ + GlcNAc-GlcA-GlcNAc-GlcA-Gal-Gal-Xyl-Core (rxn41173, EC 2.4.1.224)
Consumed in:
- GlcNAc-GlcA-GlcNAc-GlcA-Gal-Gal-Xyl-Core <=> Heparan (rxn44867)